Signaling Pathways in Schizophrenia: emerging targets and therapeutic strategies
Signaling Pathways in Schizophrenia: emerging targets and therapeutic strategies. Caline S Karam, et al. Trends Pharmacol Sci. ;31(8):381-390. PMC3635536, F5

More than 80 SNPs within the Erb4/NRG1 receptor/ligand pair have been associated with schizophrenia. All NRG1 isoforms signal through an EGF domain, either through paracrine, juxtacrine, or autocrine mechanisms. ErbB2, ErbB3, and ErbB4 form dimers and heterodimers, which signal through multiple pathways. Classical signals are transduced through the Grb2 and Shc adaptor molecules and the Raf–MEK–ERK, or JUN kinase cascade to activate transcription factors such as GABP, SRF, and c-jun. Also activated are the PI3K, AKT, mTOR pathway. Brain-specific receptor-type proteintyrosine phosphatase, RPTP-beta, modulates ErbB4 signals through an interaction with MAGI proteins. Additionally, ErbB4 colocalizes with PSD95 and may modulate NMDA, AMPA, and metabotropic glutamate receptor function. The non-cannonical ErbB signals are transmitted by a cleaved ErbB intracellular domain (EICD), which translocates to the nucleus and interacts with nuclear transcription factors. Three ErbB signaling pathways overlap with the disrupted in Schizophrenia 1, DISC1, interactome, namely, AKT-mTOR, EICD, and PSD95 mediated signals.

Possible Homo sapiens genes, matched automatically to the figure's text: NRG1, EGF, GRB2, SOS1, MTOR, SRF, DISC1
